Ligand: GR231118
Type: peptide

Targets:
- Y1 receptor [Npy1r] (antagonist; pIC50 9.5; rat; PMID 10694200)
- Y1 receptor [Npy1r] (antagonist; pKi 10.9; rat; PMID 9145427)
- Y4 receptor [Npy4r] (agonist, full agonist; pKi 9.8; mouse; PMID 16807358)
- Y4 receptor [Npy4r] (agonist, full agonist; pIC50 9.5; rat; PMID 10694200)
- Y4 receptor [NPY4R] (agonist, full agonist; pKi 9.8; human; PMID 16807358)
- Y4 receptor [Npy4r] (antagonist; pKi 10.8; rat; PMID 9145427)
- Y5 receptor [Npy5r] (agonist, full agonist; pKi 6.4; rat; PMID 12890716)